Reaction: N-acetylneuraminate + asialo-Sialosylparagloboside = alpha-2-3-Sialosylparagloboside + H2O
Not balanced or not checked.
Compounds:
- N-acetylneuraminate (MNXM1106046; chebi:35418), C11H18NO9, charge -1, SMILES CC(=O)N[C@H]1[C@H]([C@H](O)[C@H](O)CO)OC(O)(C(=O)[O-])C[C@@H]1O
- asialo-Sialosylparagloboside (MNXM167129; sabiorkM:29074)
- alpha-2-3-Sialosylparagloboside (MNXM166934; sabiorkM:29073)
- H2O (WATER; mnx:WATER), H2O, charge 0, SMILES [H]O[H]

The same reaction in each source database:
- SABIO-RK: H2O + alpha-2-3-Sialosylparagloboside = N-Acetylneuraminate + asialo-Sialosylparagloboside

Names: exo-alpha-sialidase
EC numbers: 3.2.1.18 (exo-alpha-sialidase)
Source identifiers: SABIO-RK 13639
MetaNetX MNXR132196
